Transcription factor: DDIT3 (DNA damage inducible transcript 3)
Species: Homo sapiens
Database: HTRIdb
Content: experimentally verified transcription factor binding to human genes, grouped by technique and paper

Chromatin Immunoprecipitation, PMID 18772138 (1):
CXCL8

Chromatin Immunoprecipitation, PMID 18940792 (4):
ASNS, GIT1, SLC38A2, VEGFA

Electrophoretic Mobility Shift Assay, PMID 15994939 (1):
- TNFRSF10B (TNF receptor superfamily member 10b)
